sucrose biosynthesis II

Organisms with evidence: Solanum lycopersicum, Pisum sativum, Solanum tuberosum, Spinacia oleracea, Arabidopsis thaliana
Source: PlantCyc 17.0

Identifier: PWY-7238
Pathway class: Sucrose Biosynthesis
Linked pathways: D-glucopyranose -> starch degradation II; maltose -> starch degradation II
Expected taxonomic range: Viridiplantae
References: PMID 16661543, 17080591, 20696445, 14996213, 23393426, 16640603, 16980562

Summary:
General Background Sucrose is an important disaccharide in plants and plays a major role in moving carbon through the plant via the phloem from "source" tissues such as photosynthesizing leaves to "sink" tissues such as roots [PMID 23393426]. In the light, triose phosphate, the product of photosynthetic carbon fixation, is transported from the chloroplast into the cytoplasm where it is transformed to hexose phosphate by enzymes of the gluconeogenesis pathway. These hexoses are then used in sucrose biosynthesis. However, as shown in this pathway, sucrose is also produced from the degradation of starch reserves using maltose and β-D-glucopyranose exported from the chloroplast [PMID 23393426]. About This Pathway During starch breakdown in the chloroplast, maltose and β-D-glucopyranose are liberated through a cascade of different enzymatic reactions. maltose can then be transported to the cytosol via MEX1 while β-D-glucopyranose can be transported by pGlcT. In the cytosol, the maltose is used by DPE2 to attach glucosyl units to the poorly defined class of compounds referred to as Soluble HeteroGlycans (SHG). This liberates one glucose directly, but PHS2 can also liberate the deposited glucose from SHG in the form of α-D-glucopyranose 1-phosphate [PMID 16980562, 23393426, 16640603]. This can then be used in a series of reactions shared with the other sucrose biosynthesis pathway. Namely, α-D-glucopyranose 1-phosphate can be converted to UDP-α-D-glucose and then sucrose via a sucrose 6F-phosphate intermediate. Meanwhile, the β-D-glucopyranose derived from starch degradation can be converted to β-D-glucose 6-phosphate vias the activity of cytosolic hexokinase. This product can also then be funneled toward the production of α-D-glucopyranose 1-phosphate via the activity of a phosphoglucomutase. There is another enzyme that can form sucrose - EC 2.4.1.13, sucrose synthase. However, the name of this latter enzyme is misleading, since it has been shown that under most physiological conditions it catalyzes a sucrose cleavage reaction, and is thus involved in sucrose degradation (see sucrose degradation II (sucrose synthase)).

Steps:
1. a plant soluble heteroglycan + D-glucopyranose <=> a plant soluble heteroglycan + maltose (EC 2.4.1.25; RXN-14354)
   enzyme: β-maltose 4-α-glucanotransferase [Arabidopsis thaliana], encoded by AT2G40840; evidence: PMID 14996213, 16640603, 17028209. Note: DPE2 (disproportionating enzyme 2) is a cytosolic enzyme involved in metabolizing maltose exported from the chloroplast during starch degradation. dpe2 mutant plants have higher levels of starch at the end of the night than wild type plants and they also have elevated levels of maltose and decreased levels of sucrose overall which is consistent with the proposed role for DPE2 in sucrose biosynthesis. As an α-glucanotransferase, DPE2 transfers a donor glycosyl unit to an acceptor, releasing glucose in the process. Early examinations of this enzyme showed that it could use the non-physiologically relevant glycogen as an acceptor. Further in vitro experiments show that it can use glucose, glycogen, and maltose as a glycosyl donor and can act on a wide variety of substrates including monosaccharides (such as glucose, D-mannose and D-xylose) and maltodextrins such as maltotriose. However, several lines of evidence now suggest that the poorly defined class of compounds referred to as Soluble HeteroGlycans (SHG) likely serve as the physiologically relevant acceptor of DPE2-donated glucosyl units in the cytosol. And, there is also evidence that DPE2 uses the maltose anomeric form of maltose produced from starch degradation in the chloroplast as its preferred substrate.
2. D-glucopyranose + ATP => D-glucopyranose 6-phosphate + ADP + H+ (EC 2.7.1.1, 2.7.1.2; GLUCOKIN-RXN)
   enzyme: glucokinase [Arabidopsis thaliana], encoded by AT1G50460, AT3G20040, AT4G37840
   enzyme: glucokinase//fructokinase [Arabidopsis thaliana], encoded by AT1G47840
   enzyme: hexokinase [Arabidopsis thaliana], encoded by HXK1 (AT4G29130); evidence: PMID 10402427, 9014361, 16376570. Note: The Arabidopsis thaliana gene HXK1 was selected for its ability to complement the phenotype of the hxk1 hxk2 yeast double mutant, which completely lacks hexokinase (HXK) activity. The gene allowed the recombinant yeast strains to grown on media supplemented with fructose. In spite of their ability to confer fructose utilization to the recombinant yeast, the enzyme encoded by this gene is unlikely to be a fructokinase as it is able to phosphorylate glucose (data not shown ). However, a later study showed that the enzyme was indeed able to catalyze the phosphorylation of both glucose and fructose, although the enzyme shows a definite preference for the former.
   enzyme: hexokinase [Nicotiana tabacum], encoded by Hxk2; evidence: PMID 15670855. Note: A cDNA was isolated from a cDNA library of Nicotiana tabacum leaves. The protein was shown to be targeted to the stroma of tobacco chloroplasts in in vitro assays. The protein is processed from a precursor size of 55 kDa to a mature size of 52 kDa. The gene, placed under control of the constitutive 35S CaMV promoter, was transformed into tobacco plants where it was shown to lead to up to sixfold increase in hexokinase activity. The enzyme activity was tested for its substrate specificity. The enzyme was shown to be able to catalyze the phosphorylation of glucose, fructose and mannose.
   enzyme: hexokinase [Arabidopsis thaliana], encoded by HXK2 (AT2G19860); evidence: PMID 9014361, 10402427. Note: The Arabidopsis thaliana gene HXK2 was selected for its ability to complement the phenotype of the hxk1 hxk2 yeast double mutant, which completely lacks hexokinase (HXK) activity. The gene allowed the recombinant yeast strains to grown on media supplemented with fructose. In spite of their ability to confer fructose utilization to the recombinant yeast, the enzyme encoded by this gene is unlikely to be a fructokinase as it is able to phosphorylate glucose (data not shown in ). A later study showed that its paralog hexokinase//glucokinase//fructokinase was indeed able to catalyze the phosphorylation of both glucose and fructose, although the enzyme shows a definite preference for the former. This, however, has not been demonstrated for the enzyme encoded by HXK2.
3. D-glucopyranose 6-phosphate <=> α-D-glucopyranose 1-phosphate (EC 5.4.2.2; PHOSPHOGLUCMUT-RXN)
   enzyme: α-phosphoglucomutase [Solanum tuberosum], gene not recorded; located in plastid; evidence: PMID 10929100. Note: Both cytosolic and plastidic isoforms of phosphoglucomutase are detected in the potato tuber. The cytosolic isoform accounts for about 55% of the total phosphoglucomutase activity, and the plastidic isoform accounts for the remaining 45%. Antisense blocking of the plastidic isoform caused significant reduction of tuber starch accumulation. It indicates that the plastidic phosphoglucomutase is important for amyloplast starch biosynthesis and that glucose-6-phosphate is its major precursor.
   enzyme: phosphoglucomutase [Arabidopsis thaliana], encoded by PGM (AT5G51820)
4. a plant soluble heteroglycan + phosphate => a plant soluble heteroglycan + α-D-glucopyranose 1-phosphate (EC 2.4.1.1; RXN-14353)
   enzyme: SHG α-glucan phosphorylase [Arabidopsis thaliana], encoded by AT3G46970. Note: PHS2 (α-glucan phosphorylase 2) is a cytosolic enzyme involved in sucrose biosynthesis in the cytosol. It appears to be indirectly involved in starch degradation. In this process the maltose released from starch degradation in the chloroplast exported via MEX1 is used by DPE2 to attach glucosyl units to the poorly defined class of compounds referred to as Soluble HeteroGlycans (SHG). PHS2 can then liberate this deposited glucose in the form of α-D-glucopyranose 1-phosphate [PMID 16980562, 23393426, 16640603]. This model is supported by the observation that phs2 mutant plants have elevated levels of maltose at night as well as by in vitro and in vivo evidence that PHS2 acts on SHG [PMID 16980562, 16640603].
   follows step 1
5. α-D-glucopyranose 1-phosphate + UTP + H+ <=> UDP-α-D-glucose + pyrophosphate (EC 2.7.7.64, 2.7.7.9; GLUC1PURIDYLTRANS-RXN)
   enzyme: UDP-glucose pyrophosphorylase [Cucumis melo], gene not recorded. Note: Rapid galactose metabolism is required in the final stages of maturation of muskmelon (Cucumis melo L.) fruits. The free galactose liberated from the degradation of raffinose family oligosaccharides is first phosphorylated to galactose-1-phosphate. This compound is then converted to UDP-galactose by UDP-galactose pyrophosphorylase in the presence of UTP. The enzyme purified from Cucumis melo (fraction III) was also shown to have UDP-glucose pyrophosphorylase activity (incidentally, another fraction (fraction I) of the same preparation was shown to have UDP-glucose pyrophosphorylase activity but not UDP-galactose pyrophosphorylase activity).
   enzyme: UDP-glucose pyrophosphorylase [Arabidopsis thaliana], encoded by AT3G03250; evidence: PMID 11525517. Note: The expression of UDP-glucose pyrophosphorylase gene in Arabidopsis is upregulated by Pi-deficiency conditions.
   enzyme: UTP:glucose-1-phosphate uridylyltransferase [Arabidopsis thaliana], encoded by AT5G52560; evidence: PMID 16757173, 19509290. Note: USP is a UDP-sugar pyrophosphorylase with a broad substrate specificity [PMID 16757173, 17341835]. Therefore it is likely to participate in several related nucleotide sugar salvage pathways. It may also contribute to the de novo biosynthesis of UDP-GlcA via the UDP-α-D-glucuronate biosynthesis (from myo-inositol) pathway. In one study, it was shown to have a preference for α-D-glucuronate 1-phosphate in the forward direction and UDP-α-D-glucuronate in the reverse direction in vitro. The enzyme also had a strict preference for UTP as a nucleotide donor and required Mn2+ or Mg2+ but did not function with Ca2+. There is some disagreement about whether the enzyme acts on β-L-arabinose 1-phosphate and α-D-xylose 1-phosphate at physiologically relevant levels [PMID 16757173, 17341835]. There was also no direct characterization of the ability of USP to act on α-D-galacturonate 1-phosphate (GalA-1-P), however, if purified recombinant USP is added to a reaction mixture containing the products of GalAK, including GalA-1-P, then UDP-α-D-galacturonate is formed. Expression analysis indicates that USP transcripts are present in Arabidopsis seedlings, rosettes, and inflorescences and UDP-glucuronate pyrophosphorylase activity can also be detected in these organs and tissues although it cannot be conclusively attributed to USP.
   enzyme: glucose-1-phosphate uridylyltransferase [Arabidopsis thaliana], encoded by AT2G35020; evidence: PMID 20557289. Note: UDP-N-acetylglucosamine (UDP-GlcNAc) is an essential precursor for glycoprotein and glycolipid biosynthesis in plants and it can also serve as a regulatory modification on signaling proteins. This enzyme, GlcNAc1pUT2, is capable of synthesizing UDP-N-acetyl-α-D-glucosamine (UDP-GlcNAc) from UTP and N-acetyl-α-D-glucosamine 1-phosphate in vitro. It can also catalyze the reverse reaction using UDP-GlcNAc and the less common 4-epimer, UDP-N-acetyl-D-galactosamine (UDP-GalNAc). In addition, unlike the related protein GlcNAc1pUT1, this enzyme can also act on α-D-glucopyranose 1-phosphate.
   enzyme: UDP-D-glucose pyrophosphorylase [Pisum sativum], encoded by USP; activated by Mn2+, Mg2+; inhibited by pyrophosphate; evidence: PMID 15326166. Note: The Pisum sativum USP gene was shown to encode a UDP-sugar pyrophosphorylase (UTP:monosaccharide 1-phosphate uridylyltransferase). The enzyme appears to have a preference for galactose 1-phosphate and glucose 1-phosphate as substrates, but is also able to utilize several monosaccharides 1-phosphate including glucuronate 1-phosphate, arabinose 1-phosphate or xylose 1-phosphate. Comparatively, N-acetylglucosamine 1-phosphate is a poor substrate while mannose 1-phosphate and L-fucose 1-phosphate do not serve as substrates. The reaction is reversible and has an absolute requirement for divalent cations such as Mg2+ and Mn2+ for activity.
   enzyme: UDP-galactose/glucose pyrophosphorylase [Cucumis melo], encoded by UGGPase. Note: A cDNA clone was isolated from fruits of melon. The cDNA was recombinantly expressed in E.coli, purified and characterized. The cDNA encodes a gene UGGPase. Gene expression studies shows the enzyme to be activie in young fruits tissues. This enzyme can utilize both Glc-1-P and Gal-1-P as substrate to synthesize the respective nucleotide sugars.
   follows step 3
6. α-D-glucose 6-phosphate <=> β-D-fructofuranose 6-phosphate (EC 5.3.1.9; PGLUCISOM-RXN)
   enzyme: glucose-6-phosphate isomerase [Spinacia oleracea], encoded by GPIS; evidence: PMID 9651529. Note: Higher plants have two isoforms of glucose-6-phosphate isomerase, a cytosolic enzyme and a chloroplast enzyme. Both have been purified from spinach. The protein sequences were used to clone the corresponding cDNAs.
   enzyme: phosphoglucose isomerase [Arabidopsis thaliana], encoded by PGI1 (AT4G24620); evidence: PMID 10806248. Note: An Arabidopsis mutant (pgi1-1) with a missense mutation of the PGI1 gene has a reduced plastidic phosphoglucose isomerase (PGI) activity representing only 6.5% of that of the wild-type. The mutant is deficient in starch synthesis.
   enzyme: phosphoglucose isomerase [Musa acuminata], gene not recorded; evidence: PMID 11758906. Note: A protein with phosphoglucose isomerase activity was partially purified from the pulp of peeled banana Musa acuminata fruits. In fact, the purification procedure revealed two pools with the same activity. Those pools were named Pool Sephacryl 1 (PGI1) and Pool Sephacryl 2 (PGI2), and represent protein fraction of higher and lower ionic strength, respectively. PGI1 has an pI value of 5.15. The activities of both pools are relatively similar (in the 700-900 μmol glucose 6-phosphate.h^-1 range) but differ in terms of heat-resistance, with PGI1 being most heat-resistant (70% of original activity remains after 10 min at 56°C).
   enzyme: phosphoglucose isomerase [Musa acuminata], gene not recorded; evidence: PMID 11758906. Note: A protein with phosphoglucose isomerase activity was partially purified from the pulp of peeled banana Musa acuminata fruits. In fact, the purification procedure revealed two pools with the same activity. Those pools were named Pool Sephacryl 1 (PGI1) and Pool Sephacryl 2 (PGI2), and represent protein fraction of higher and lower ionic strength, respectively. PGI2 has an pI value of 6.41. The activities of both pools are relatively similar (in the 700-900 μmol glucose 6-phosphate.h^-1 range) but differ in terms of heat-resistance, with PGI2 being least heat-resistant (30% of original activity remains after 10 min at 56°C).
   enzyme: phosphohexose isomerase [Triticum aestivum], gene not recorded; inhibited by Hg2+, D-gluconate 6-phosphate (competitive), Ni2+, Zn2+, D-ribose 5-phosphate (competitive), D-ribulose 5-phosphate (competitive), Sr2+, Cd2+; evidence: PMID 2341161. Note: An amyloplastic protein with phosphohexose isomerase activity was partially purified from the immature endosperm of wheat (Triticum aestivum) grains collected 26 days after anthesis. The enzyme was purified 133-fold, and its kinetic characteristics were determined. Although the enzyme showed a pH optimum around 8.6, it retained a relatively high activity upto pH 10.0. The enzyme displayed typical hyperbolical kinetics with both β-D-glucose 6-phosphate and β-D-fructofuranose 6-phosphate. pH affected the Km (F6P): whereas the Km (F6P) remained the same at pH 7.0 and 8.6, its value was much higher (390 μM) at pH 9.5. The purified enzyme was stable at 4 C for more than a month and did not lost any activity when incubated at 40 C for 15 min, but lost 50% activity at 55 C. The F6P/G6P ratio was determined as approximately 3:1, suggesting that this enzyme is involved in starch biosynthesis. A number of inhibitors were tested, out of which only D-gluconate 6-phosphate (Ki 180 μM), D-ribose 5-phosphate (Ki 140 μM) and D-ribulose 5-phosphate (Ki 130 μM) were physiologically significant. A number of pentose phosphate pathway intermediates did show inhibitory activity towards the enzyme, which was however not deemed physiologically significant.
   follows step 2
7. UDP-α-D-glucose + β-D-fructofuranose 6-phosphate => sucrose 6F-phosphate + UDP + H+ (EC 2.4.1.14; SUCROSE-PHOSPHATE-SYNTHASE-RXN)
   enzyme: sucrose phosphate synthase [Spinacia oleracea], gene not recorded; evidence: PMID 7763376, 12228528, 12223802. Note: The spinach sucrose phosphate synthase is also observed as a 480 kDa protein from Sepharose gel filtration. It was suggested that the native protein may adopt either a dimer or a tetramer form depending on the precise conditions. The spinach sucrose phosphate synthase activity was assayed by expressing in E.coli. The enzyme is regulated by reversible phosphorylation. It is inactivated by ATP-dependent phosphorylation. Some evidence suggests that sucrose phosphate synthase and sucrose phosphate phosphatase form a protein complex.
   enzyme: sucrose-phosphate synthase [Arabidopsis thaliana], encoded by SPSC (AT4G10120)
   enzyme: sucrose-phosphate synthase [Arabidopsis thaliana], encoded by SPSA1 (AT5G20280); located in cytosol
   enzyme: sucrose-phosphate synthase [Malus domestica], gene not recorded; activated by β-D-glucose 6-phosphate (allosteric); inhibited by D-sorbitol 6-phosphate (competitive). Note: An enzyme with sucrose-phosphate synthase (SPS) activity was purified from leaves of mature apple (Malus domestica Borhk. cv Gala) to a final specific activity of 15.3 μmol.mg^-1 protein.h-1. It catalyzes the formation of sucrose-6-phosphate from fructose-6-phosphate (F6P) and UDP-glucose. Glucose-6-phosphate acts as activator for apple SPS: at 2 mM this compound significantly decreases the Km for F6P and increases SPS activity. At higher concentration of G6P however no further stimulation of SPS activity was observed. Pi was shown to have little effect on the enzyme activity which contrasts with SPSs from spinach and maize. Interestingly, D-sorbitol 6-phosphate involved in D-sorbitol biosynthesis I acts a competitive inhibitor of apple SPS (Ki value of 1.83 mM), suggesting in apples sucrose and sorbitol biosyntheses are not independent.
   enzyme: sucrose phosphate synthase [Oryza sativa], gene not recorded; evidence: PMID 9620436. Note: The sucrose phosphate synthase was purified and characterized from rice seedlings.
   follows step 5
8. sucrose 6F-phosphate + H2O => sucrose + phosphate (EC 3.1.3.24; SUCROSE-PHOSPHATASE-RXN)
   enzyme: sucrose-6F-phosphate phosphohydrolase [Oryza sativa], gene not recorded; inhibited by Zn2+, sucrose (competitive); evidence: PMID 11050182. Note: The phosphatase is specific for sucrose-6-phosphate. The enzyme activity is Mg2+ dependent, but at an unusually low Ka of 8-9 uM for Mg2+. The Mg2+ dependency can be partially replaced by Mn2+. The enzyme activity is inhibited by Zn2+. Sucrose is a weak inhibitor with a Ki of 200-240 mM.

Genes (19): AT2G40840, AT1G50460, AT1G47840, HXK1, Hxk2, AT3G20040, HXK2, AT4G37840, PGM, AT3G46970, AT3G03250, AT5G52560, AT2G35020, USP, UGGPase, GPIS, PGI1, SPSC, SPSA1
